1-deoxy-D-xylulose 5-phosphate biosynthesis in Thermotoga petrophila (strain ATCC BAA-488 / DSM 13995 / JCM 10881 / RKU-1)

Class: Metabolic intermediate biosynthesis

Sub-pathway: 1-deoxy-D-xylulose 5-phosphate from D-glyceraldehyde 3-phosphate and pyruvate
Step 1 of 1: 1-deoxy-D-xylulose-5-phosphate synthase, gene dxs (Tpet_1058), UniProt A5ILK2, EC 2.2.1.7
  D-glyceraldehyde 3-phosphate + pyruvate + H(+) = 1-deoxy-D-xylulose 5-phosphate + CO2 [RHEA:12605]
  Cofactors: Mg(2+), thiamine diphosphate
  Function: Catalyzes the acyloin condensation reaction between C atoms 2 and 3 of pyruvate and glyceraldehyde 3-phosphate to yield 1-deoxy-D-xylulose-5-phosphate (DXP).
  Evidence for the pathway: by sequence model
